2-phospho-L-ascorbate (cpd21906) in ModelSEED biochemistry

formula C6H7O9P, charge -2, mass 256.0; SMILES O=C1O[C@H]([C@@H](O)CO)C(O)=C1OP(=O)([O-])[O-]; InChIKey MIJPAVRNWPDMOR-ZAFYKAAXSA-L

Synonyms: 2-phosphoascorbate; ascorbic acid 2-phosphate

MetaCyc 2-PHOSPHOASCORBATE

Formed in:
- PPi + L-Ascorbate <=> Phosphate + 2-phospho-L-ascorbate (rxn19205, EC 2.7.1.-)
- L-Ascorbate + Acetylphosphate <=> Acetate + 2-phospho-L-ascorbate (rxn19206, EC 2.7.1.-)
- ATP + L-Ascorbate <=> ADP + 2-phospho-L-ascorbate (rxn19207, EC 2.7.1.-)
Consumed in:
- H2O + 2-phospho-L-ascorbate => Phosphate + L-Ascorbate + H+ (rxn17401, EC 3.1.3.-)